(Gal)2 (GlcNAc)2 (S)3
KEGG glycan G01182

## Properties
- Mass: 988.9
- Composition: (Gal)2 (GlcNAc)2 (S)3

## Cross-references
- CCSD
- :
- 541
- 4091
- 5663
- 5664
- 5665
- 22636
- 28628
- 30114
- GlyTouCan:
- G90519NZ
- JCGGDB:
- JCGG-STR008566
